MLF1: innate immunity interactions
Curated in InnateDB. Organism: Homo sapiens.

- MLF1 interacts with CEBPD (physical association; MLF1 dna). chromatin immunoprecipitation array, keratinocyte, breast, PMID 21072181